# CCNC
Organism: Homo sapiens
Modification: phosphorylation
Protein name: Cyclin-C

Substrates and sites (the sources may list a subunit or partner of the modifying enzyme):
1. CCNH: Ser304 [SIGNOR; PMID 10993082]
2. E2F1: Ser375 [SIGNOR; PMID 18794899, 22945643]
3. H3-3B: Ser11 [SIGNOR; PMID 18418385]
4. H3-4: Ser11 [SIGNOR; PMID 18418385]
5. H3C3: Ser11 [SIGNOR; PMID 18418385]
6. RB1: Ser811 [SIGNOR; PMID 15084261]
7. SMAD1: Ser187 [PhosphoSite, SIGNOR, phosphoELM; PMID 19914161]; Ser195 [HPRD, PhosphoSite, SIGNOR, phosphoELM; PMID 19914161, 19914168]; Ser206 [HPRD, PhosphoSite, SIGNOR, phosphoELM; PMID 19914161]; Ser214 [HPRD, PhosphoSite, SIGNOR, phosphoELM; PMID 19914161, 19914168]
8. SMAD3: Thr179 [SIGNOR; PMID 19914161]; Ser208 [HPRD, PhosphoSite, SIGNOR, phosphoELM; PMID 19914161]; Ser213 [SIGNOR; PMID 19914161, 19914168]
9. STAT1: Ser727 [PhosphoSite, REACH, RLIMS-P, SIGNOR, Sparser; PMID 23352233, 24069555, 24088064, 24139904, 26182352, 28139375, 28448849, 28805801, 29239838, 31248103, 31495563, 31552016, 31717492, 34155388]
10. TFCP2: Ser309 [SIGNOR; PMID 19237534]